Reactions and enzymes of one metabolic pathway
1. chorismate = 4-hydroxybenzoate + pyruvate
   enzyme: chorismate lyase (EC 4.1.3.40) [Escherichia coli K-12 ubiC]
   note: UbiC; natural substrates
   ids: KEGG R01302; MetaCyc CHORPYRLY-RXN; SABIO-RK 1517; BRENDA BR48792
2. S-adenosyl-L-methionine + 3,4-dihydroxy-5-octaprenylbenzoate = S-adenosyl-L-homocysteine + 4-hydroxy-3-methoxy-5-octaprenylbenzoate
   enzyme: polyprenyldihydroxybenzoate methyltransferase (EC 2.1.1.114) [Homo sapiens COQ3; Mus musculus Coq3; Saccharomyces cerevisiae S288C COQ3; Arabidopsis thaliana COQ3]
   note: natural substrates
   ids: MetaCyc RXN-9280; BRENDA BS407323
3. S-adenosyl-L-methionine + 3-demethylubiquinol-8 = S-adenosyl-L-homocysteine + ubiquinol-8
   enzyme: 3-demethylubiquinol 3-O-methyltransferase (EC 2.1.1.64) [Homo sapiens COQ3; Mus musculus Coq3; Saccharomyces cerevisiae S288C COQ3; Escherichia coli K-12 ubiG; Arabidopsis thaliana COQ3]
   note: natural substrates
   ids: MetaCyc DHHB-METHYLTRANSFER-RXN; BRENDA BS407327
4. S-adenosyl-L-methionine + 2-methoxy-6-all trans-octaprenyl-1,4-benzoquinol = H+ + S-adenosyl-L-homocysteine + 6-methoxy-3-methyl-2-all-trans-octaprenyl-1,4-benzoquinol
   enzyme: 2-methoxy-6-polyprenyl-1,4-benzoquinol methylase (EC 2.1.1.201) [Homo sapiens COQ5; Mus musculus Coq5; Saccharomyces cerevisiae S288C COQ5; Escherichia coli K-12 ubiE; Arabidopsis thaliana COQ5]
   note: natural substrates
   ids: MetaCyc 2-OCTAPRENYL-METHOXY-BENZOQ-METH-RXN
5. octaprenyl diphosphate + 4-hydroxybenzoate = 4-hydroxy-3-octaprenylbenzoate + diphosphate
   enzyme: 4-hydroxybenzoate polyprenyltransferase (EC 2.5.1.39) [Homo sapiens COQ2, UBIAD1; Mus musculus Coq2, Ubiad1; Saccharomyces cerevisiae S288C COQ2; Escherichia coli K-12 ubiA; Arabidopsis thaliana PPT1]
   note: UbiA; natural substrates
   ids: KEGG R05615; MetaCyc 4OHBENZOATE-OCTAPRENYLTRANSFER-RXN; BRENDA BS409991
6. 2-methoxy-6-(all-trans-octaprenyl)phenol + dioxygen + NADPH + H+ = 2-methoxy-6-all trans-octaprenyl-1,4-benzoquinol + H2O + NADP+
   enzyme:  (EC 1.14.13.M56)
   note: natural substrates
   ids: MetaCyc 2-OCTAPRENYL-6-METHOXYPHENOL-HYDROX-RXN
7. 6-methoxy-3-methyl-2-all-trans-octaprenyl-1,4-benzoquinol + dioxygen + reduced two electron carrier = 3-demethylubiquinol-8 + H2O + oxidized electron carrier
   enzyme: 3-demethoxyubiquinol 3-hydroxylase (EC 1.14.99.60) [Saccharomyces cerevisiae S288C CAT5; Escherichia coli K-12 ubiF]
   note: natural substrates, generic
   ids: MetaCyc OCTAPRENYL-METHYL-METHOXY-BENZOQ-OH-RXN
8. 4-hydroxy-3-octaprenylbenzoate + dioxygen + NADPH + H+ = 3,4-dihydroxy-5-all-trans-octaprenylbenzoate + H2O + NADP+
   enzyme:  (EC 1.14.13.M81)
   note: natural substrates
   ids: MetaCyc RXN-9277
9. H+ + 3-methoxy-4-hydroxy-5-all-trans-octaprenylbenzoate = 2-methoxy-6-(all-trans-octaprenyl)phenol + CO2
   enzyme:  (EC 4.1.1)
   note: natural substrates
   ids: MetaCyc RXN-9283
Gene names in square brackets are Swiss-Prot proteins with that EC number.

Pathway: ubiquinol-8 biosynthesis (late decarboxylation) (MetaCyc pathway; reactions matched in BKMS-react)